(3S)-citryl-CoA oxaloacetate-lyase (acetyl-CoA-forming)
KEGG reaction R00354

Equation
(3S)-Citryl-CoA <=> Acetyl-CoA + Oxaloacetate

Compounds
- Acetyl-CoA (C00024, C23H38N7O17P3S)
- Oxaloacetate (C00036, C4H4O5)
- (3S)-Citryl-CoA (C00566, C27H42N7O22P3S)

Substrate-product pairs
- Oxaloacetate / (3S)-Citryl-CoA (RC00067)
- Acetyl-CoA / (3S)-Citryl-CoA (RC00502)

Pathways
- Other carbon fixation pathways (map00720)
- Metabolic pathways (map01100)
- Microbial metabolism in diverse environments (map01120)
- Carbon metabolism (map01200)

Enzymes
- citryl-CoA lyase (EC 4.1.3.34)

Orthologs
- citryl-CoA lyase (ccl, K15234)

Comment
- a part of multi-step reaction (see R00352, R01322+R00354)

Cross-references
- RHEA: 20815
